Data on one enzyme class from the literature (BRENDA)

Natural substrates and products:
- putrescine + spermidine -> sym-homospermidine + propane-1,3-diamine; Ipomoea neei, Ipomoea hederifolia, Ipomoea alba, Ipomoea meyeri, Distimake quinquefolius [Kaltenegger 2013]
- putrescine + spermine -> sym-homospermine + propane-1,3-diamine; Eupatorium cannabinum, Senecio vernalis, Eupatorium pauciflorum, Jacobaea vulgaris, Senecio vulgaris [Böttcher 1994, Ober 1999, Ober 2003, Moll 2002, Böttcher 1993, Graser 1997, Graser 1998]
- putrescine + spermine -> sym-homospermine + propane-1,3-diamine (the plant homospermidine synthase is essentially dependent on spermidine as aminobutyl donor and is unable to synthesize homospermidine from two molecules of putrescine); Senecio vulgaris [Ober 2000]
- spermidine + putrescine -> sym-homospermidine + propane-1,3-diamine; Heliotropium indicum, Cynoglossum officinale, Symphytum officinale, Crotalaria spectabilis [Sievert 2015, Irmer 2015]
- spermidine + putrescine -> sym-homospermidine + propane-1,3-diamine (first specific enzyme in the biosynthesis of the necine base moiety of pyrrolizidine alkaloids); Eupatorium cannabinum, Jacobaea vulgaris [Anke 2004]

Substrates and products:
- putrescine + spermidine -> N-(4-aminobutyl)butane-1,4-diamine + propane-1,3-diamine; Eupatorium cannabinum, Senecio vernalis, Eupatorium pauciflorum, Jacobaea vulgaris, Senecio vulgaris, Crotalaria juncea, Phalaenopsis hybrid cultivar, Heliotropium indicum, Phalaenopsis sp. [Böttcher 1994, Ober 1999, Ober 2003, Moll 2002, Böttcher 1993, Graser 1997, Graser 1998, Nurhayati 2005, Froelich 2007, Ober 2009]
- putrescine + spermidine -> N-(4-aminobutyl)butane-1,4-diamine + propane-1,3-diamine (the plant homospermidine synthase is essentially dependent on spermidine as aminobutyl donor and is unable to synthesize homospermidine from two molecules of putrescine); Senecio vulgaris [Ober 2000]

Cofactors:
- NAD+; Eupatorium cannabinum, Senecio vernalis, Senecio vulgaris, Phalaenopsis sp. [Böttcher 1994, Ober 1999, Ober 2000, Ober 2009]
- NAD+ (the NADH formed in the first part of the reaction, i.e. oxidative deamination of putrescine, is cosubstrate of the second part of the reaction, i.e. hydrogenation of an intermolecular Schiff's base between the semialdehyde in the reaction and the second putrescine unit); Eupatorium cannabinum [Böttcher 1993]
- NADH; Eupatorium cannabinum, Senecio vernalis, Senecio vulgaris [Böttcher 1994, Ober 1999, Ober 2000]

Inhibitors (-):
- 1,3-diaminopropane (competitive); Eupatorium cannabinum [Böttcher 1993]
- cadaverine (mixed type inhibition); Eupatorium cannabinum [Böttcher 1993]
- Homospermidine (competitive); Eupatorium cannabinum [Böttcher 1993]
- spermidine (competitive); Eupatorium cannabinum [Böttcher 1993]
- spermine (mixed type inhibition); Eupatorium cannabinum [Böttcher 1993]

Ki:
- 0.0022 mM for spermine; Eupatorium cannabinum [Böttcher 1993]
- 0.0063 mM for 1,3-diaminopropane; Eupatorium cannabinum [Böttcher 1993]
- 0.058 mM for cadaverine; Eupatorium cannabinum [Böttcher 1993]
- 0.094 mM for spermidine; Eupatorium cannabinum [Böttcher 1993]
- 0.95 mM for Homospermidine; Eupatorium cannabinum [Böttcher 1993]

KM:
- 0.003 mM for NAD+ (NAD+ functions as an enzyme-bound redoxsystem that is reduced in the first and reoxidized in the second part of the overall reaction. It functions as a coenzyme and not a cosubstrate); Eupatorium cannabinum [Böttcher 1993]
- 0.012 mM for spermidine (at 0.1 mM putrescine); Eupatorium cannabinum [Böttcher 1994]
- 0.0135 mM for putrescine (in the absence of spermidine); Eupatorium cannabinum [Böttcher 1993]
- 0.015 mM for putrescine (at 0.1 mM spermidine); Eupatorium cannabinum [Böttcher 1994]

kcat:
- 0.0032 s-1 for putrescine (+ spermidine); Senecio vernalis [Ober 2003]

Specific activity:
- 0.0006 µmol/min/mg; Eupatorium cannabinum [Böttcher 1994]
- 0.047 µmol/min/mg; Eupatorium cannabinum [Böttcher 1993]
- 0.047 µmol/min/mg (purified recombinant enzyme, pH and temperature not specified in the publication); Ipomoea alba [Kaltenegger 2013]
- 0.062 µmol/min/mg (purified recombinant enzyme, pH and temperature not specified in the publication); Ipomoea neei [Kaltenegger 2013]
- 0.136 µmol/min/mg (purified recombinant enzyme, pH and temperature not specified in the publication); Ipomoea hederifolia [Kaltenegger 2013]
- 0.138 µmol/min/mg (purified recombinant enzyme, pH and temperature not specified in the publication); Ipomoea meyeri, Distimake quinquefolius [Kaltenegger 2013]

Function:
- exogenously applied nitrate has no impact on polyamine biosynthesis, and enzyme activity, but nodulation is inhibited at higher levels of nitrate by autoregulation; Crotalaria spectabilis [Irmer 2015]
- the Convulvulaceae species Ipomoea alba contains ipanguline-type polyamines. Detection of sites that are involved in optimizing HSS functionality; Ipomoea alba [Kaltenegger 2013]
- the Convulvulaceae species Ipomoea hederifolia contains ipanguline-type polyamines. Detection of sites that are involved in optimizing HSS functionality; Ipomoea hederifolia [Kaltenegger 2013]
- the Convulvulaceae species Ipomoea meyeri contains ipanguline- and triangularine-type polyamines. Detection of sites that are involved in optimizing HSS functionality; Ipomoea meyeri [Kaltenegger 2013]
- the Convulvulaceae species Ipomoea neei contains ipanguline-type polyamines. Detection of sites that are involved in optimizing HSS functionality; Ipomoea neei [Kaltenegger 2013]
- the Convulvulaceae species Merremia quinquefolia contains ipanguline- and triangularine-type polyamines. Detection of sites that are involved in optimizing HSS functionality; Distimake quinquefolius [Kaltenegger 2013]
- evolution (the gene encoding enzyme HSS origins from a single duplication event of a single-copy gene encoding deoxyhypusine synthase, DHS, EC 2.5.1.46. This duplication event was followed by several losses of a functional gene copy attributable to gene loss or pseudogenization. Statistical analyses of sequence data suggest that, in those lineages in which the gene copy was successfully recruited as HSS, the gene duplication event was followed by phases of various selection pressures, including purifying selection, relaxed functional constraints, and possibly positive Darwinian selection); Ipomoea neei, Ipomoea hederifolia, Ipomoea alba, Ipomoea meyeri, Distimake quinquefolius [Kaltenegger 2013]
- malfunction (transgenic tobacco plants are generated expressing Senecio vernalis homospermidine synthase. Analyses of the polyamine content reveals that, in the transgenic plants, about 80% of spermidine is replaced by homospermidine without any conspicuous modifications of the phenotype. Tracer-feeding experiments and gas chromatographic analyses suggest that these high levels of homospermidine are not sufficient to explain the formation of alkaloid precursors); Senecio vernalis [Abdelhady 2009]
- metabolism (homospermidine synthase is the first pathway-specific enzyme of pyrrolizidine alkaloid biosynthesis); Ipomoea neei, Ipomoea hederifolia, Ipomoea alba, Ipomoea meyeri, Distimake quinquefolius [Kaltenegger 2013]
- metabolism (polymanines in Crotalaria are detectable only when the plants form nodules after infection with their rhizobial partner. But polyamines are synthesized by the plant not by the mcirosymbiont); Crotalaria spectabilis [Irmer 2015]
- metabolism (the enzyme is first specific enzyme in the biosynthesis of pyrrolizidine alkaloids); Cynoglossum officinale, Symphytum officinale [Sievert 2015]
- metabolism (the enzyme is first specific enzyme in the biosynthesis of pyrrolizidine alkaloids, it is involved in the biosynthetic pathway of the lycopsamine-type polyamine indicine N-oxide); Heliotropium indicum [Sievert 2015]
- physiological function (the gene encoding isoform HSS1 is absent in some perennial ryegrass plants, and absence of the HSS1 gene is associated with lower levels of thesinine-rhamnoside pyrrolizidine alkaloids); Lolium perenne [Gill 2018]

Expression:
- exogenously applied nitrate has no impact on polyamine biosynthesis, and enzyme expression; Crotalaria spectabilis [Irmer 2015]
- no effect on enzyme expression by methyl jasmonate; Heliotropium indicum, Cynoglossum officinale, Symphytum officinale [Sievert 2015]
- up-regulated (polymanines in Crotalaria are detectable only when the plants form nodules after infection with their rhizobial partner, nodulation is induced by infection with a Bradyrhizobium strain and triggers the polyamine biosynthesis, leading to induction of the enzyme HSS in nodules); Crotalaria spectabilis [Irmer 2015]

Localisation:
- cytosol; Senecio vernalis, Eupatorium cannabinum [Moll 2002, Anke 2004]
- soluble; Senecio vernalis [Moll 2002]

Source tissue:
- not expressed in the aerial parts of the plant like buds, flower heads, leaves, or stems; Senecio vernalis [Moll 2002]
- the tissue-specific expression of HSS in this boraginaceous species is unique with respect to plant organ, tissue, and cell type, expression patterns, immunohistochemic analysis and semiquantitative RT-PCR, overview; Heliotropium indicum, Symphytum officinale, Cynoglossum officinale [Niemueller 2012]
- tissue-specific expression of enzyme HSS; Ipomoea neei, Ipomoea hederifolia, Ipomoea alba, Ipomoea meyeri, Distimake quinquefolius [Kaltenegger 2013]
- bud (young flower buds, but not mature flowers, express homospermidine synthase and are able to catalyze pyrrolizidine alkaloid biosynthesis); Phalaenopsis sp. [Anke 2008]
- flower (HSS expression stops just before the flower buds open); Phalaenopsis sp. [Ober 2009]
- leaf; Crotalaria juncea [Nurhayati 2005]
- leaf (HSS expression in leaves directly underneath developing inflorescences); Symphytum officinale [Niemueller 2012]
- leaf (HSS is expressed exclusively in nonspecialized cells of the lower epidermis of young leaves and shoots); Heliotropium indicum [Niemueller 2012]
- leaf (plants activate a second site of HSS expression when inflorescences start to develop. HSS is localized in the bundle sheath cells of young leaves, which express the whole pyrrolizidine alkaloids biosynthetic route); Symphytum officinale [Kruse 2017]
- leaf (the enzyme is expressed only in the cells of the lower leaf epidermis and the epidermis of the stem); Heliotropium indicum, Cynoglossum officinale, Symphytum officinale [Sievert 2015]
- plant epidermis (from lower epidermis of leaf and stem, no activity in upper epidermis cells); Heliotropium indicum, Cynoglossum officinale, Symphytum officinale [Sievert 2015]
- root; Eupatorium cannabinum, Senecio vernalis, Senecio vulgaris, Eupatorium pauciflorum, Jacobaea vulgaris, Crotalaria juncea, Heliotropium indicum, Phalaenopsis sp., Ipomoea neei, Ipomoea hederifolia, Ipomoea alba, Ipomoea meyeri, Distimake quinquefolius [Böttcher 1994, Ober 1999, Ober 2000, Böttcher 1993, Graser 1997, Graser 1998, Nurhayati 2005, Froelich 2007, Ober 2009, Kaltenegger 2013]
- root (HSS expression in cells of the root endodermis); Symphytum officinale [Niemueller 2012]
- root (expressed at high levels independently of the root age); Senecio vernalis [Moll 2002]
- root (expressed in the tips of aerial roots exclusively in mitotically active cells. Raphide crystal idioblasts present within the root apical meristem do not show expression); Phalaenopsis sp. [Anke 2008]
- root (gene expression is restricted to young root. Expressed uniformly in all cells of the root cortex parenchyma, but not within the endodermis and exodermis); Eupatorium cannabinum, Jacobaea vulgaris [Anke 2004]
- root (in the roots of Eupatorium cannabinum, all cells of the cortex parenchyma are found to express HSS, but not the cells of the endodermis); Senecio vernalis [Ober 2009]
- root (in young roots, HSS is detected only in cells of the endodermis, but in a later developmental stage, additionally in the pericycle); Cynoglossum officinale [Niemueller 2012]
- root (root endodermis); Symphytum officinale [Kruse 2017]
- root nodule; Crotalaria spectabilis [Irmer 2015]
- seedling; Crotalaria spectabilis [Irmer 2015]
- shoot; Crotalaria juncea [Nurhayati 2005]
- shoot (HSS is expressed exclusively in nonspecialized cells of the lower epidermis of young leaves and shoots); Heliotropium indicum [Niemueller 2012]
- shoot (young); Ipomoea neei, Ipomoea hederifolia, Ipomoea alba, Ipomoea meyeri, Distimake quinquefolius [Kaltenegger 2013]
- stem (the enzyme is expressed only in the cells of the lower leaf epidermis and the epidermis of the stem); Heliotropium indicum, Cynoglossum officinale, Symphytum officinale [Sievert 2015]
- tissue culture; Eupatorium cannabinum, Senecio vernalis, Senecio vulgaris, Eupatorium pauciflorum, Jacobaea vulgaris [Böttcher 1994, Ober 1999, Ober 2000, Böttcher 1993, Graser 1997, Graser 1998]

Variants:
- I277D (site-directed mutagenesis, the mutant shows increased HSS activity with putrescine and slightly reduced deoxyhypusine synthase activity compared to the wild-type); Ipomoea neei [Kaltenegger 2013]
- I277D/N281D (site-directed mutagenesis, the mutant shows increased HSS activity with putrescine and reduced deoxyhypusine synthase activity compared to the wild-type); Ipomoea neei [Kaltenegger 2013]
- N266H (site-directed mutagenesis, the mutant shows increased HSS activity with putrescine and reduced deoxyhypusine synthase activity compared to the wild-type); Ipomoea neei [Kaltenegger 2013]
- N266H/I277D (site-directed mutagenesis, the mutant shows increased HSS activity with putrescine, but unaltered deoxyhypusine synthase activity compared to the wild-type); Ipomoea neei [Kaltenegger 2013]
- N266H/I277D/N281D (site-directed mutagenesis, the mutant shows increased HSS activity with putrescine and reduced deoxyhypusine synthase activity compared to the wild-type); Ipomoea neei [Kaltenegger 2013]
- N266H/N281D (site-directed mutagenesis, the mutant shows increased HSS activity with putrescine and reduced deoxyhypusine synthase activity compared to the wild-type); Ipomoea neei [Kaltenegger 2013]
- N281D (site-directed mutagenesis, the mutant shows slightly reduced HSS activity with putrescine and reduced deoxyhypusine synthase activity compared to the wild-type); Ipomoea neei [Kaltenegger 2013]

Subunits:
- x * 41000, SDS-PAGE; Senecio vernalis [Ober 2003]
- x * 41300, about, sequence calculation; Distimake quinquefolius [Kaltenegger 2013]
- x * 41500, about, sequence calculation; Ipomoea alba, Ipomoea meyeri [Kaltenegger 2013]
- x * 41600, about, sequence calculation; Ipomoea neei, Ipomoea hederifolia [Kaltenegger 2013]
- tetramer (4 * 40700, calculation from sequence of cDNA); Senecio vernalis [Ober 1999]
- tetramer (4 * 40740, calculation from sequence of cDNA); Senecio vulgaris [Ober 2000]
- tetramer (4 * 44500, SDS-PAGE); Senecio vernalis [Ober 1999]
- tetramer (4 * 45000, SDS-PAGE); Senecio vulgaris [Ober 2000]

Molecular weight:
- 174000 Da (gel filtration); Senecio vernalis [Ober 1999]
- 40700 Da (4 * 40700, calculation from sequence of cDNA); Senecio vernalis [Ober 1999]
- 40740 Da (4 * 40740, calculation from sequence of cDNA); Senecio vulgaris [Ober 2000]
- 41000 Da (x * 41000, SDS-PAGE); Senecio vernalis [Ober 2003]
- 41300 Da; Distimake quinquefolius [Kaltenegger 2013]
- 41500 Da; Ipomoea alba, Ipomoea meyeri [Kaltenegger 2013]
- 41600 Da (x * 41600, about, sequence calculation); Ipomoea neei, Ipomoea hederifolia [Kaltenegger 2013]
- 44500 Da (4 * 44500, SDS-PAGE); Senecio vernalis [Ober 1999]
- 45000 Da (4 * 45000, SDS-PAGE); Senecio vulgaris [Ober 2000]

pH optimum:
- 9.3; Senecio vernalis [Ober 2003]

pH range:
- 8.7-9.9 (about 55% of maximal activity at pH 8.7 and at pH 9.9); Senecio vernalis [Ober 2003]

Stability:
- increased instability with higher purification grade; Eupatorium cannabinum [Böttcher 1993]

Storage:
- 4°C, crude extract, 0.5-1 mM spermidine, 0.5-1 mM NAD+, 1 week, 30% loss of activity; Eupatorium cannabinum [Böttcher 1993]

Cloning:
- expressed as a C-terminal his-tagged fusion protein; Phalaenopsis sp. [Nurhayati 2009]
- expressed in Escherichia coli; Senecio vulgaris, Senecio vernalis, Phalaenopsis sp. [Ober 2000, Ober 2009]
- expression in Escherichia coli; Eupatorium cannabinum [Anke 2004]
- gene hss, DNA and amino acid sequence determination and analysis, sequence comparisons and phylogenetic analysis, recombinant expression of tagged enzyme in Escherichia coli; Ipomoea neei, Ipomoea hederifolia, Ipomoea alba, Ipomoea meyeri, Distimake quinquefolius [Kaltenegger 2013]
- gene HSS, semiquantitative RT-PCR expression analysis in tissues; Heliotropium indicum, Symphytum officinale, Cynoglossum officinale [Niemueller 2012]
- gene hss1, DNA and amino acid sequence determination and analysis, cloning from cDNA library of lower leaf epidermis cells from leaves and stems, quantitative real-time PCR expression analysis in epidermis cells; Heliotropium indicum, Cynoglossum officinale, Symphytum officinale [Sievert 2015]
- gene hss1, DNA and amino acid sequence determination and analysis, sequence comparissons, quantitative real-time PCR enzyme expression analysis; Crotalaria spectabilis [Irmer 2015]

Purification:
- recombinant tagged enzyme from Escherichia coli by affinity chromatography; Ipomoea neei, Ipomoea hederifolia, Ipomoea alba, Ipomoea meyeri, Distimake quinquefolius [Kaltenegger 2013]
- using Ni-NTA chromatography; Phalaenopsis sp. [Nurhayati 2009]

Enzyme: EC 2.5.1.45: homospermidine synthase (spermidine-specific).
Synonyms: homospermidine synthase, HSS, HSS1, synthase, homospermidine, synthase, homospermidine (Senecio vernalis root gene HSS1)
MetaCyc pathways: homospermidine biosynthesis I
Protein:
- Eupatorium cannabinum, Senecio vernalis, Eupatorium pauciflorum, Jacobaea vulgaris, Senecio vulgaris, Crotalaria juncea, Heliotropium indicum, Phalaenopsis sp., Cynoglossum officinale, Symphytum officinale [Böttcher 1994, Ober 2003, Moll 2002, Böttcher 1993, Graser 1997, Graser 1998, Nurhayati 2005, Anke 2004, Froelich 2007, Anke 2008, Ober 2009, Abdelhady 2009, Niemueller 2012]
- gene hss; Distimake quinquefolius, Ipomoea alba, Ipomoea hederifolia, Ipomoea meyeri, Ipomoea neei [Kaltenegger 2013]
- several pseudogenes are present in the Phalaenopsis genome; Phalaenopsis sp. [Nurhayati 2009]
- A0A0E4G3W1 (gene hss1); Crotalaria spectabilis [Irmer 2015]
- A0A2R4PB59 (isoform HSS!); Lolium perenne [Gill 2018]
- hss1 (Q5ZN55); Symphytum officinale [Kruse 2017]
- hss1 (Q5ZN55) (gene hss1); Symphytum officinale [Sievert 2015]
- hss1 (Q5ZN58); Phalaenopsis hybrid cultivar [Nurhayati 2005]
- hss1 (Q5ZN63) (gene hss1); Heliotropium indicum [Sievert 2015]
- hss1 (Q5ZN66) (gene hss1); Cynoglossum officinale [Sievert 2015]
- HSS1 (Q9M4B0); Senecio vulgaris [Ober 2000]
- HSS1 (Q9SC13); Senecio vernalis [Ober 1999]
Names used:
- homospermidine synthase; Heliotropium indicum, Symphytum officinale, Cynoglossum officinale [Niemueller 2012]
- HSS; Crotalaria juncea, Phalaenopsis hybrid cultivar, Senecio vernalis, Phalaenopsis sp., Heliotropium indicum, Symphytum officinale, Cynoglossum officinale, Ipomoea neei, Ipomoea hederifolia, Ipomoea alba, Ipomoea meyeri, Distimake quinquefolius [Nurhayati 2005, Ober 2009, Nurhayati 2009, Abdelhady 2009, Niemueller 2012, Kaltenegger 2013]

References:
[Böttcher 1994] Böttcher, F.; Ober, D.; Hartmann, T. Biosynthesis of pyrrolizidine alkaloids: putrescine and spermidine are essential substrates of enzymatic homospermidine formation (1994), Can. J. Chem., 72, 80-85.
[Ober 1999] Ober, D.; Hartmann, T. Homospermidine synthase, the first pathway-specific enzyme of pyrrolizidine alkaloid biosynthesis, evolved form deoxyhypusine synthase (1999), Proc. Natl. Acad. Sci. USA, 96, 14777-14782.
[Ober 2003] Ober, D.; Harms, R.; Witte, L.; Hartmann, T. Molecular evolution by change of function. Alkaloid-specific homospermidine synthase retains all properties of deoxyhypusine synthase except binding the eIF5A precursor protein (2003), J. Biol. Chem., 278, 12805-12812.
[Moll 2002] Moll, S.; Anke, S.; Kahmann, U.; Hänsch, R.; Hartmann, T.; Ober, D. Cell-specific expression of homospermidine synthase, the entry enzyme of the pyrrolizidine alkaloid pathway in Senecio vernalis, in comparison with its ancestor, deoxyhypusine synthase (2002), Plant Physiol., 130, 47-57.
[Ober 2000] Ober, D.; Harms, R.; Hartmann, T. Cloning and expression of homospermidine synthase from Senecio vulgaris: a revision (2000), Phytochemistry, 55, 305-309.
[Böttcher 1993] Böttcher, F.; Adolph, R.D.; Hartmann, T. Homospermidine synthase, the first pathway-specific enzyme in pyrrolizidine alkaloid biosynthesis (1993), Phytochemistry, 32, 679-689.
[Graser 1997] Graser, G.; Hartmann, T. Biosynthetic incorporation of the aminobutyl group of spermidine into pyrrolizidine alkaloids (1997), Phytochemistry, 45, 1591-1595.
[Graser 1998] Graser, G.; Witte, L.; Robins, D.J.; Hartmann, T. Incorporation of chirally deuterated putrescines into pyrrolizidine alkaloids: a reinvestigation (1998), Phytochemistry, 47, 1017-1024.
[Nurhayati 2005] Nurhayati, N.; Ober, D. Recruitment of alkaloid-specific homospermidine synthase (HSS) from ubiquitous deoxyhypusine synthase: Does Crotalaria possess a functional HSS that still has DHS activity? (2005), Phytochemistry, 66, 1346-1357.
[Anke 2004] Anke, S.; Niemuller, D.; Moll, S.; Hansch, R.; Ober, D. Polyphyletic origin of pyrrolizidine alkaloids within the Asteraceae. Evidence from differential tissue expression of homospermidine synthase (2004), Plant Physiol., 136, 4037-4047.
[Froelich 2007] Froelich, C.; Ober, D.; Hartmann, T. Tissue distribution, core biosynthesis and diversification of pyrrolizidine alkaloids of the lycopsamine type in three Boraginaceae species (2007), Phytochemistry, 68, 1026-1037.
[Anke 2008] Anke, S.; Gonde, D.; Kaltenegger, E.; Haensch, R.; Theuring, C.; Ober, D. Pyrrolizidine alkaloid biosynthesis in phalaenopsis orchids: developmental expression of alkaloid-specific homospermidine synthase in root tips and young flower buds (2008), Plant Physiol., 148, 751-760.
[Ober 2009] Ober, D.; Kaltenegger, E. Pyrrolizidine alkaloid biosynthesis, evolution of a pathway in plant secondary metabolism (2009), Phytochemistry, 70, 1687-1695.
[Nurhayati 2009] Nurhayati, N.; Gonde, D.; Ober, D. Evolution of pyrrolizidine alkaloids in Phalaenopsis orchids and other monocotyledons: identification of deoxyhypusine synthase, homospermidine synthase and related pseudogenes (2009), Phytochemistry, 70, 508-516.
[Abdelhady 2009] Abdelhady, M.; Beuerle, T.; Ober, D. Homospermidine in transgenic tobacco results in considerably reduced spermidine levels but is not converted to pyrrolizidine alkaloid precursors (2009), Plant Mol. Biol., 71, 145-155.
[Niemueller 2012] Niemueller, D.; Reimann, A.; Ober, D. Distinct cell-specific expression of homospermidine synthase involved in pyrrolizidine alkaloid biosynthesis in three species of the boraginales (2012), Plant Physiol., 159, 920-929.
[Sievert 2015] Sievert, C.; Beuerle, T.; Hollmann, J.; Ober, D. Single cell subtractive transcriptomics for identification of cell-specifically expressed candidate genes of pyrrolizidine alkaloid biosynthesis (2015), Phytochemistry, 117, 17-24.
[Kaltenegger 2013] Kaltenegger, E.; Eich, E.; Ober, D. Evolution of homospermidine synthase in the convolvulaceae: a story of gene duplication, gene loss, and periods of various selection pressures (2013), Plant Cell, 25, 1213-1227.
[Irmer 2015] Irmer, S.; Podzun, N.; Langel, D.; Heidemann, F.; Kaltenegger, E.; Schemmerling, B.; Geilfus, C.M.; Zoerb, C.; Ober, D. New aspect of plant-rhizobia interaction: alkaloid biosynthesis in Crotalaria depends on nodulation (2015), Proc. Natl. Acad. Sci. USA, 112, 4164-4169.
[Gill 2018] Gill, G.P.; Bryant, C.J.; Fokin, M.; Huege, J.; Fraser, K.; Jones, C.; Cao, M.; Faville, M.J. Low pyrrolizidine alkaloid levels in perennial ryegrass is associated with the absence of a homospermidine synthase gene (2018), BMC Plant Biol., 18, 56 .
[Kruse 2017] Kruse, L.H.; Stegemann, T.; Sievert, C.; Ober, D. Identification of a second site of pyrrolizidine alkaloid biosynthesis in comfrey to boost plant defense in floral stage (2017), Plant Physiol., 174, 47-55 .